# Alpha-2B adrenergic receptor (gene ADRA2B, UniProt P18089, HMDBP01602, locus 2p13-q13); also called Alpha-2 adrenergic receptor subtype C2, Alpha-2B adrenoceptor, Alpha-2B adrenoreceptor, Alpha-2BAR

Organism: Homo sapiens
Type: enzyme
Location: Cell membrane; Multi-pass membrane protein
General function: Involved in G-protein coupled receptor protein signaling pathway
Specific function: Alpha-2 adrenergic receptors mediate the catecholamine- induced inhibition of adenylate cyclase through the action of G proteins. The rank order of potency for agonists of this receptor is clonidine > norepinephrine > epinephrine = oxymetazoline > dopamine > p-tyramine = phenylephrine > serotonin > p-synephrine / p-octopamine. For antagonists, the rank order is yohimbine > chlorpromazine > phentolamine > mianserine > spiperone > prazosin > alprenolol > propanolol > pindolol
Domains: 7tm_1 (PF00001)

## Associated metabolites
Phenylephrine; Norepinephrine (PMID 17139284, 17016423, 1979424, 11728431, 11053214, 1980236, 18064417); Tyramine; Epinephrine; p-Synephrine; p-Octopamine; Bethanidine (PMID 17139284, 17016423); Ziprasidone (PMID 17848919); Cabergoline (PMID 18691132, 10641988, 18992242, 12388667); Ropinirole (PMID 18691132); Etomidate (PMID 20496522, 14508322); Pramipexole (PMID 18691132, 10641988); Brimonidine (PMID 14610637, 8097565); Lisuride (PMID 18691132); Ergotamine (PMID 17139284, 17016423); Tizanidine (PMID 8930173); Apomorphine (PMID 18691132); Trimipramine (PMID 8863001); Fenoldopam (PMID 17139284, 17016423, 7670737); Phenoxybenzamine (PMID 11395517); Doxepin (PMID 7855217); Pergolide (PMID 18691132, 10641988); Bromocriptine (PMID 20138024, 18691132, 10641988); Aripiprazole (PMID 17848919); Paliperidone (PMID 11132243); Yohimbine (PMID 8872361, 12110610, 10822066, 12170055, 17123717, 10611634); Methotrimeprazine (PMID 15701205, 2870716, 6149771); Methamphetamine (PMID 9551769, 15955613); Droxidopa (PMID 21173850, 18680204, 18064417); Xylometazoline (PMID 20030735); spiperone

## Gene Ontology
Component: integral to membrane; intrinsic to membrane; membrane part; cell part
Function: alpha2-adrenergic receptor activity; alpha-adrenergic receptor activity; adrenergic receptor activity; g-protein coupled amine receptor activity; g-protein coupled receptor activity; molecular transducer activity; signal transducer activity; receptor activity; transmembrane receptor activity
Process: signaling pathway; cell surface receptor linked signaling pathway; g-protein coupled receptor protein signaling pathway; signaling

## References
PMID 15815621, PMID 2164221, PMID 2172775, PMID 11056163, PMID 15037199, PMID 2173582